Measured equilibrium constants and enthalpies of enzyme-catalysed reactions
NAD(red)(aq) + NADP(ox)(aq) = NAD(ox)(aq) + NADP(red)(aq)
  77VEE/KRU Method: spectrophotometry.
  - K' 0.48, T 298.15 K, pH 7.6, I 0.0516 M, rating A
  - K' 0.54, T 298.15 K, pH 7.6, I 0.1014 M, rating A
  - K' 0.52, T 298.15 K, pH 6.11, I 0.01 M, rating A
  - K' 0.44, T 298.15 K, pH 6.53, I 0.01 M, rating A
  - K' 0.33, T 298.15 K, pH 7.6, I 0.0015 M, rating A
  - K' 0.43, T 298.15 K, pH 7.6, I 0.0216 M, rating A
  - K' 0.38, T 298.15 K, pH 7.6, I 0.0115 M, rating A
  - K' 0.41, T 298.15 K, pH 6.99, I 0.01 M, rating A
  - K' 0.38, T 298.15 K, pH 7.45, I 0.01 M, rating A
  - K' 0.35, T 298.15 K, pH 7.6, I 0.0061 M, rating A
NAD(aq) + NADPH(aq) = NADH(aq) + NADP(aq)
  Kaplan N.O.; Colowick S.P.; Neufeld E.F.; J. Biol. Chem.; 205 1 (1953). Method: spectrophotometry. Buffer: phosphate.
  - K' 1.48, T 310.15 K, pH 6, rating B
  - K' 1.43, T 310.15 K, pH 6.5, rating B
  - K' 1.41, T 310.15 K, pH 7.5, rating B
NAD(aq) + NADPH(aq) = NADH(aq) + NADP(aq)
  Schott M.; Sturtevant J.M.; unpublished data; cited in 74BUR. Method: calorimetry.
  - T 298.15 K, pH 7, rating C

Thermodynamics of the reactions of NAD(P)+ transhydrogenase (B-specific) (EC 1.6.1.1), NIST TECRDB.